Organism: Homo sapiens
Category: Drug Action

Compounds and other labels in the diagram:
Proguanil

Pathway: Proguanil Drug Metabolism Action Pathway (SMP0143552)